PHBHHx synthesis pathway with R-specific enoyl-CoA hydratase
Evaluation of gene expression cassettes and production of poly(3-hydroxybutyrate-co-3-hydroxyhexanoate) with a fine modulated monomer composition by using it in Cupriavidus necator. Hisashi Arikawa, et al. Microb Cell Fact. 2016;15:184. PMC5084369, Fig. 5

PHBHHx synthesis pathway with R-specific enoyl-CoA hydratase. PhaA, 3-ketoacyl-CoA thiolase; PhaB, NADPH-dependent acetoacetyl-CoA reductase; PhaC, PHA synthase; PhaJ, R-specific enoyl-CoA hydratase; (R)-3HB-CoA, (R)-3-hydroxybutyryl-CoA; (R)-3HHx-CoA, (R)-3-hydroxyhexanoyl-CoA

Text mining of the figure suggests these Homo sapiens genes: C2, SCAI, C6
